Organism: Rhodopseudomonas palustris (strain ATCC BAA-98 / CGA009)

Member: 7-cyano-7-deazaguanine synthase, gene queC (RPA2810), UniProt Q6N608, EC 6.3.4.20
  7-carboxy-7-carbaguanine + NH4(+) + 2 ATP => 7-cyano-7-carbaguanine + 2 AMP + 2 diphosphate + 2 H(+) [RHEA:27982]
  7-carboxy-7-carbaguanine + ATP + H(+) => 7-carboxyadenylyl-7-carbaguanine + diphosphate [RHEA:85175]
  7-carboxyadenylyl-7-carbaguanine + NH4(+) => 7-amido-7-carbaguanine + AMP + 2 H(+) [RHEA:85179]
  7-amido-7-carbaguanine + ATP => 7-iminomethyladenylyl-7-carbaguanine + diphosphate [RHEA:85183]
  7-iminomethyladenylyl-7-carbaguanine => 7-cyano-7-carbaguanine + AMP + H(+) [RHEA:85187]
  Cofactors: Zn(2+)
  Function: Catalyzes the ATP-dependent conversion of 7-carboxy-7-deazaguanine (CDG) to 7-cyano-7-deazaguanine (preQ(0)).
  Evidence for the pathway: by sequence model

Pathway: 7-cyano-7-deazaguanine biosynthesis (purine metabolism) in Rhodopseudomonas palustris (strain ATCC BAA-98 / CGA009).
